Kluyveromyces_marxianus-GEM: Porphyrin and chlorophyll metabolism
Organism: Kluyveromyces marxianus
16 reactions and 15 genes.

1. Cytochrome c apocytochrome-c-lyase (r_1024), EC 4.4.1.17
   apocytochrome c + ferroheme b => cytochrome c  (cytoplasm)
   Genes: CYC3 or CYT2

2. protoheme IX farnesyltransferase (r_1025), EC 2.5.1.-
   farnesyl diphosphate + ferroheme b + 2 H+ + H2O => diphosphate + heme o  (cytoplasm)
   Genes: COX10

3. heme o[c]<=>heme a[c] (r_1022)
   H2O + heme o <=> 4 H+ + heme a  (cytoplasm)
   Genes: COX15

4. 5-aminolevulinate hydro-lyase (adding 5-aminolevulinate and cyclizing; porphobilinogen-forming) (r_1026), EC 4.2.1.24
   2 5-aminolevulinate => 2 H+ + 2 H2O + porphobilinogen  (mitochondrion)
   Genes: HEM2

5. porphobilinogen:(4-[2-carboxyethyl]-3-[carboxymethyl]pyrrol-2-yl)methyltransferase (hydrolysing); (r_1027), EC 2.5.1.61
   4 H+ + H2O + 4 porphobilinogen => 4 ammonium + preuroporphyrinogen  (mitochondrion)
   Genes: HEM3

6. Hydroxymethylbilane hydro-lyase(cyclizing) (r_1030), EC 4.2.1.75
   preuroporphyrinogen <=> H2O + uroporphyrinogen III  (mitochondrion)
   Genes: HEM4

7. S-adenosyl-L-methionine:uroporphyrin-III C-methyltransferase (r_1031), EC 2.1.1.107
   2 S-adenosyl-L-methionine + uroporphyrinogen III => 2 H+ + precorrin-2 + 2 S-adenosyl-L-homocysteine  (mitochondrion)
   Genes: MET1

8. S-Adenosyl-L-methionine:uroporphyrin-III C-methyltransferase (r_1036), EC 1.3.1.76
   NAD + precorrin-2 => H+ + NADH + sirohydrochlorin  (mitochondrion)
   Genes: MET8

9. S-Adenosyl-L-methionine:uroporphyrin-III C-methyltransferase (r_1029), EC 4.99.1.4
   2 H+ + siroheme <=> iron + sirohydrochlorin  (mitochondrion)
   Genes: MET8

10. protoheme ferro-lyase (protoporphyrin-forming) (r_1028), EC 4.99.1.1
   iron + protoporphyrin => ferroheme b + 2 H+  (mitochondrion)
   Genes: HEM15

11. Cytochrome c apocytochrome-c-lyase (r_1023), EC 4.4.1.17
   apocytochrome c + ferroheme b => cytochrome c  (mitochondrion)
   Genes: CYC3

12. Uroporphyrinogen-III carboxy-lyase (r_1032), EC 4.1.1.37
   4 H+ + uroporphyrinogen III => 4 carbon dioxide + coproporphyrinogen III  (mitochondrion)
   Genes: HEM12

13. Coproporphyrinogen:oxygen oxidoreductase(decarboxylating) (r_1034), EC 1.3.3.3
   coproporphyrinogen III + 2 H+ + oxygen => 2 carbon dioxide + 2 H2O + protoporphyrinogen  (mitochondrion)
   Genes: HEM13

14. protoporphyrinogen-IX:oxygen oxidoreductase (r_1035), EC 1.3.3.4
   3 oxygen + protoporphyrinogen => 3 hydrogen peroxide + protoporphyrin  (mitochondrion)
   Genes: HEM14

15. Coproporphyrinogen:oxygen oxidoreductase(decarboxylating) (r_1033), EC 1.3.3.3
   coproporphyrinogen III + 2 H+ + oxygen => 2 carbon dioxide + 2 H2O + protoporphyrinogen  (cytoplasm)
   Genes: HEM13

16. L-glutamate:tRNA(Glu) ligase (AMP-forming) (r_1037), EC 6.1.1.17, 6.1.1.24
   ATP + L-glutamate + tRNA(Glu), mitochondrial => AMP + diphosphate + Glu-tRNA(Glu)  (mitochondrion)
   Genes: GUS1 or MSE1

Genes: COX15, CYC3, CYT2, COX10, HEM2, HEM3, HEM15, MET8, HEM4, MET1, HEM12, HEM13, HEM14, GUS1, MSE1